Pathway figure: Insulin signaling
Paper: eNOS, metabolic syndrome and cardiovascular disease. Paul L. Huang. Trends Endocrinol Metab. ;20(6):295-302. PMC2731551, F2

Caption: Insulin signaling. Insulin signaling in endothelial cells occurs after insulin binding to the insulin receptor. This causes activation of two separate and parallel pathways: (i) PI3K–Akt and (ii) Ras/Raf/MAP kinase. (i) Akt kinase phosphorylates eNOS at S1177, resulting in increased NO production and vasodilation. (ii) The MAP kinase pathway results in endothelin-1 production and vasoconstriction. In other tissues, these pathways have effects (shown in dark blue lettering). In skeletal muscle (left), the PI3K–Akt pathway results in translocation of GLUT4 and glucose uptake. In vascular smooth muscle (right), the MAP kinase pathway results in growth and mitogenesis. Abbreviations: eNOS, endothelial nitric oxide synthase; ET-1, endothelin-1; GLUT4, insulin-dependent glucose transporter 4'; MAP kinase, mitogen-activated protein kinase; PI3K, phosphatidylinositol-3-kinase.
